SLC9A3 (Homo sapiens): relations recorded in PhosphoSitePlus

SLC9A3 has its phosphorylation controlled by RPS6KA3 [PMID 25855080].